A KEGG ortholog group

## Reactions catalysed
  Dimethylallyl diphosphate + Isopentenyl diphosphate <=> Diphosphate + Geranyl diphosphate (R01658)
  Geranyl diphosphate + Isopentenyl diphosphate <=> Diphosphate + trans,trans-Farnesyl diphosphate (R02003)
  trans,trans-Farnesyl diphosphate + Isopentenyl diphosphate <=> Diphosphate + Geranylgeranyl diphosphate (R02061)

## Pathways
  Terpenoid backbone biosynthesis (map00900)
  Metabolic pathways (map01100)
  Biosynthesis of secondary metabolites (map01110)

## Modules
  C10-C20 isoprenoid biosynthesis, non-plant eukaryotes (M00367)

## Diseases
  Muscular dystrophy, congenital hearing loss, and ovarian insufficiency syndrome (H02798)

## Functional classification
  KEGG Orthology (KO) > Brite Hierarchies > Protein families: metabolism > Prenyltransferases
  Enzymes > 2. Transferases > 2.5  Transferring alkyl or aryl groups, other than methyl groups > 2.5.1  Transferring alkyl or aryl groups, other than methyl groups (only sub-subclass identified to date) > 2.5.1.1  dimethylallyltranstransferase
  Enzymes > 2. Transferases > 2.5  Transferring alkyl or aryl groups, other than methyl groups > 2.5.1  Transferring alkyl or aryl groups, other than methyl groups (only sub-subclass identified to date) > 2.5.1.10  (2E,6E)-farnesyl diphosphate synthase
  Enzymes > 2. Transferases > 2.5  Transferring alkyl or aryl groups, other than methyl groups > 2.5.1  Transferring alkyl or aryl groups, other than methyl groups (only sub-subclass identified to date) > 2.5.1.29  geranylgeranyl diphosphate synthase
  Prenyltransferases > Terpene biosynthesis > Prenyl diphosphate synthase

Name of this ortholog: geranylgeranyl diphosphate synthase, type III
KEGG ortholog K00804
Symbol: GGPS1
EC: 2.5.1.1, 2.5.1.10, 2.5.1.29

## Genes in model organisms
  Homo sapiens (human): GGPS1
  Mus musculus (house mouse): Ggps1
  Drosophila melanogaster (fruit fly): qm
  Saccharomyces cerevisiae (budding yeast): BTS1
  Rattus norvegicus (rat): Ggps1
  Danio rerio (zebrafish): ggps1

## Cross-references
  COG: COG0142
  GO: 0004161 0004337 0004311

## References
  Jiang Y et al. BTS1 encodes a geranylgeranyl diphosphate synthase in Saccharomyces cerevisiae. J Biol Chem 270:21793-9 (1995) PMID:7665600
  Kainou T et al. Identification of the GGPS1 genes encoding geranylgeranyl diphosphate synthases from mouse and human. Biochim Biophys Acta 1437:333-40 (1999) doi:10.1016/S1388-1981(99)00028-1
  Vandermoten S et al. New insights into short-chain prenyltransferases: structural features, evolutionary history and potential for selective inhibition. Cell Mol Life Sci 66:3685-95 (2009) doi:10.1007/s00018-009-0100-9
